Inhibition of neurotransmitter vesicle release leads to Anti-depressant Activity
Key event relationship 1573, AOP-Wiki
Upstream event: Inhibition of neurotransmitter vesicle release
Downstream event: Anti-depressant Activity

Part of:
- Serotonin 1A Receptor Agonism leading to Anti-depressant Activity via Ca Channel Inhibition (AOP 236)